Pathway: N-acetylmuramate degradation
Organism: Clostridium botulinum (strain 657 / Type Ba4)

Class: Amino-sugar metabolism

Member: N-acetylmuramic acid 6-phosphate etherase, gene murQ (CLJ_B1461), UniProt C3KUL4, EC 4.2.1.126
  N-acetyl-D-muramate 6-phosphate + H2O = N-acetyl-D-glucosamine 6-phosphate + (R)-lactate [RHEA:26410]
  Function: Specifically catalyzes the cleavage of the D-lactyl ether substituent of MurNAc 6-phosphate, producing GlcNAc 6-phosphate and D-lactate.
  Evidence for the pathway: by sequence model
